# Ribosomal RNA large subunit methyltransferase E (gene RLME, UniProt Q2GGT6, HMDBP12060); also called 23S rRNA Um2552 methyltransferase, rRNA (uridine-2'-O-)-methyltransferase

Organism: Ehrlichia chaffeensis str. Arkansas
EC: 2.1.1.166
Specific function: Specifically methylates the uridine in position 2552 of 23S rRNA at the 2'-O position of the ribose in the fully assembled 50S ribosomal subunit.
Domains: FtsJ (PF01728)

## Associated metabolites
2'-O-Methyluridine

## Gene Ontology
Cellular component: cytoplasm
Molecular function: rRNA (uridine-2'-O-)-methyltransferase activity

## References
PMID 16482227